# Indole <=> Indole-3-acetate
KEGG reaction R08609

Equation
Indole <=> Indole-3-acetate

Compounds
Indole (C00463, C8H7N)
Indole-3-acetate (C00954, C10H9NO2)

Substrate-product pairs
Indole / Indole-3-acetate (RC00209)

Pathways
Tryptophan metabolism (map00380)
Metabolic pathways (map01100)

Enzymes
(EC 2.5.1.-)

Comment
unclear reaction,Trp-independent pathway
